Organism: Sinapis alba (White mustard) (Brassica hirta)

Sub-pathway: geranylgeranyl diphosphate from farnesyl diphosphate and isopentenyl diphosphate
Step 1 of 1: Geranylgeranyl pyrophosphate synthase, chloroplastic/chromoplastic, gene GGPS1, UniProt Q43133, EC 2.5.1.-, 2.5.1.1, 2.5.1.29, 2.5.1.10
  isopentenyl diphosphate + dimethylallyl diphosphate = (2E)-geranyl diphosphate + diphosphate [RHEA:22408]
  isopentenyl diphosphate + (2E)-geranyl diphosphate = (2E,6E)-farnesyl diphosphate + diphosphate [RHEA:19361]
  isopentenyl diphosphate + (2E,6E)-farnesyl diphosphate = (2E,6E,10E)-geranylgeranyl diphosphate + diphosphate [RHEA:17653]
  Cofactors: Mg(2+)
  Location: Plastid, chloroplast stroma. Plastid, chromoplast

Pathway: geranylgeranyl diphosphate biosynthesis (isoprenoid biosynthesis) in Sinapis alba (White mustard) (Brassica hirta).
